MNXR134625: menth-8-en-2-ol:NAD+ oxidoreductase

Reaction: (1S,4S)-dihydrocarvone (MNXM1864) = (1S,2S,4S)-dihydrocarveol (MNXM4908)
Not balanced or not checked.
Compounds:
- (1S,4S)-dihydrocarvone (MNXM1864; chebi:168), C10H16O, charge 0, SMILES C=C(C)[C@H]1CC[C@H](C)C(=O)C1
- (1S,2S,4S)-dihydrocarveol (MNXM4908; chebi:50235), C10H18O, charge 0, SMILES C=C(C)[C@H]1CC[C@H](C)[C@@H](O)C1
EC numbers: 1.1.1.296 (dihydrocarveol dehydrogenase)

The same reaction in each source database:
- ModelSEED rxn04249 (menth-8-en-2-ol:NAD+ oxidoreductase; (1S,2S,4S)-dihydrocarveol dehydrogenase; R06383): (1S,2S,4S)-Dihydrocarveol = 2 H+ + (1S,4S)-Dihydrocarvone
